MNXR195136: 15749

Reaction: glutarate [side 1] + 3 Na(+) [side 2] = glutarate [side 2] + 3 Na(+) [side 1]
Mass and charge balanced. Transport between compartments.
Compounds:
- glutarate (MNXM1021; chebi:30921), C5H6O4, charge -2, SMILES O=C([O-])CCCC(=O)[O-]
- Na(+) (MNXM27; chebi:29101), Na, charge 1, SMILES [Na+]

The same reaction in each source database:
- SABIO-RK 15749#2 (15749): 3 Na+ [outside] + Glutarate [inside] <=> 3 Na+ [inside] + Glutarate [outside]
